Fe(II)-[cytochrome b5] (cpd41998) in ModelSEED biochemistry

Formed in:
- H2O + N-(2,3-dihydroxyhexacosanoyl)-(4S)-hydroxysphinganine + 2 Fe(III)-[cytochrome b5] <=> O2 + 2 H+ + N-(2-hydroxyhexacosanyl)-(4R)-hydroxysphinganine + 2 Fe(II)-[cytochrome b5] (rxn50221)
- NADH + 2 Fe(III)-[cytochrome b5] <=> NAD + H+ + 2 Fe(II)-[cytochrome b5] (rxn52327)
- NADPH + 2 Fe(III)-[cytochrome b5] <=> NADP + H+ + 2 Fe(II)-[cytochrome b5] (rxn55718)
Consumed in:
- O2 + 2 H+ + CMP-N-acetylneuraminate + 2 Fe(II)-[cytochrome b5] <=> H2O + CMP-NeuNGc + 2 Fe(III)-[cytochrome b5] (rxn49035)
- O2 + 2 H+ + strcoa + 2 Fe(II)-[cytochrome b5] <=> 2 H2O + Oleoyl-CoA + 2 Fe(III)-[cytochrome b5] (rxn49297)
- O2 + 2 H+ + 1-(1,2-saturated alkyl)-2-acyl-sn-glycero-3-phosphoethanolamine + 2 Fe(II)-[cytochrome b5] <=> 2 H2O + 1-O-(1Z-alkenyl)-2-acyl-sn-glycero-3-phosphoethanolamine + 2 Fe(III)-[cytochrome b5] (rxn49517)
- O2 + 2 H+ + an 11,12-saturated fatty acyl-CoA + 2 Fe(II)-[cytochrome b5] <=> 2 H2O + Cis-Delta-11-acyl-CoAs + 2 Fe(III)-[cytochrome b5] (rxn49712)
- O2 + 2 H+ + Oleoyl-CoA + 2 Fe(II)-[cytochrome b5] <=> 2 H2O + Linoleoyl-CoA + 2 Fe(III)-[cytochrome b5] (rxn49713)
- O2 + 2 H+ + Sphinganine + 2 Fe(II)-[cytochrome b5] <=> H2O + Phytosphingosine + 2 Fe(III)-[cytochrome b5] (rxn50200)
- O2 + 2 H+ + Cer(d18:0/26:0) + 2 Fe(II)-[cytochrome b5] <=> H2O + N-hexacosanoyl-4-hydroxysphinganine + 2 Fe(III)-[cytochrome b5] (rxn50214)
- O2 + 2 H+ + N-hexacosanoyl-4-hydroxysphinganine + 2 Fe(II)-[cytochrome b5] <=> H2O + N-(2-hydroxyhexacosanyl)-(4R)-hydroxysphinganine + 2 Fe(III)-[cytochrome b5] (rxn50219)
- O2 + 2 H+ + Cer(d18:0/24:0) + 2 Fe(II)-[cytochrome b5] <=> H2O + N-tetracosanoyl-4-hydroxysphinganine + 2 Fe(III)-[cytochrome b5] (rxn50223)
- O2 + 2 H+ + 1,3-eicosanediol, 2-amino- + 2 Fe(II)-[cytochrome b5] <=> H2O + (4R)-hydroxyeicosasphinganine + 2 Fe(III)-[cytochrome b5] (rxn50225)
- O2 + 2 H+ + Arachidonyl-CoA + 2 Fe(II)-[cytochrome b5] <=> 2 H2O + (5Z,8Z,11Z,14Z,17Z)-Icosapentaenoyl-CoA + 2 Fe(III)-[cytochrome b5] (rxn50558)
- O2 + 2 H+ + 8,11,14-Icosatrienoyl-CoA + 2 Fe(II)-[cytochrome b5] <=> 2 H2O + (8Z,11Z,14Z,17Z)-Icosatetraenoyl-CoA + 2 Fe(III)-[cytochrome b5] (rxn50562)
- O2 + 2 H+ + Palmitoyl-CoA + 2 Fe(II)-[cytochrome b5] <=> 2 H2O + 16:1-delta9-CoA + 2 Fe(III)-[cytochrome b5] (rxn50574)
- O2 + 2 H+ + (11E)-octadecenoyl-CoA + 2 Fe(II)-[cytochrome b5] <=> 2 H2O + 9-cis, 11-trans-octadecadienoyl-CoA + 2 Fe(III)-[cytochrome b5] (rxn50575)
- O2 + 2 H+ + Myristoyl-CoA + 2 Fe(II)-[cytochrome b5] <=> 2 H2O + (9Z)-tetradecenoyl-CoA + 2 Fe(III)-[cytochrome b5] (rxn50576)
- O2 + 2 H+ + heptadecanoyl-CoA + 2 Fe(II)-[cytochrome b5] <=> 2 H2O + (9Z)-heptadecenoyl-CoA + 2 Fe(III)-[cytochrome b5] (rxn50579)
- O2 + 2 H+ + pentadecanoyl-CoA + 2 Fe(II)-[cytochrome b5] <=> 2 H2O + (9Z)-pentadecenoyl-CoA + 2 Fe(III)-[cytochrome b5] (rxn50580)
- O2 + 2 H+ + (9Z,12Z,15Z,18Z,21Z)-Tetracosaheptaenoyl-CoA + 2 Fe(II)-[cytochrome b5] <=> 2 H2O + (6Z,9Z,12Z,15Z,18Z,21Z)-Tetracosahexaenoyl-CoA + 2 Fe(III)-[cytochrome b5] (rxn50587)
- O2 + 2 H+ + Palmitoyl-CoA + 2 Fe(II)-[cytochrome b5] <=> 2 H2O + (6Z)-hexadec-6-enoyl-CoA + 2 Fe(III)-[cytochrome b5] (rxn50593)
- O2 + 2 H+ + Alpha-linolenoyl-groups + 2 Fe(II)-[cytochrome b5] <=> 2 H2O + Coniferonoyl-Lipid + 2 Fe(III)-[cytochrome b5] (rxn50746)
- O2 + 2 H+ + Oleoyl-groups + 2 Fe(II)-[cytochrome b5] <=> 2 H2O + CPD-17285 + 2 Fe(III)-[cytochrome b5] (rxn50748)
- O2 + 2 H+ + Palmitate + 2 Fe(II)-[cytochrome b5] <=> H2O + (R)-2-hydroxyhexadecanoate + 2 Fe(III)-[cytochrome b5] (rxn50830)
- O2 + 2 H+ + tetracosanoate + 2 Fe(II)-[cytochrome b5] <=> H2O + (R)-2-hydroxytetracosanoate + 2 Fe(III)-[cytochrome b5] (rxn50832)
- O2 + 2 H+ + Haloacetate + 2 Fe(II)-[cytochrome b5] <=> H2O + (R)-2-Hydroxyacid + 2 Fe(III)-[cytochrome b5] (rxn50894)
- O2 + 2 H+ + (11Z,14Z)-Icosadienoyl-CoA + 2 Fe(II)-[cytochrome b5] <=> 2 H2O + 8,11,14-Icosatrienoyl-CoA + 2 Fe(III)-[cytochrome b5] (rxn51012)
- O2 + 2 H+ + (11Z,14Z,17Z)-Icosatrienoyl-CoA + 2 Fe(II)-[cytochrome b5] <=> 2 H2O + (8Z,11Z,14Z,17Z)-Icosatetraenoyl-CoA + 2 Fe(III)-[cytochrome b5] (rxn51013)
- O2 + 2 H+ + ocdca + 2 Fe(II)-[cytochrome b5] <=> H2O + (R)-2-Hydroxystearate + 2 Fe(III)-[cytochrome b5] (rxn51070)
- O2 + 2 H+ + Docosanoate + 2 Fe(II)-[cytochrome b5] <=> H2O + 2-hydroxy behenic + 2 Fe(III)-[cytochrome b5] (rxn51071)
- O2 + 2 H+ + Arachidic acid + 2 Fe(II)-[cytochrome b5] <=> H2O + 2-hydroxy-eicosanoate + 2 Fe(III)-[cytochrome b5] (rxn51072)
- O2 + 2 H+ + Haloacetate + 2 Fe(II)-[cytochrome b5] <=> H2O + 2-Hydroxy carboxylate + 2 Fe(III)-[cytochrome b5] (rxn51101)
- O2 + 2 H+ + (7Z,10Z,13Z,16Z)-Docosatetraenoyl-CoA + 2 Fe(II)-[cytochrome b5] <=> 2 H2O + (7Z,10Z,13Z,16Z,19Z)-Docosapentaenoyl-CoA + 2 Fe(III)-[cytochrome b5] (rxn51171)
- O2 + 2 H+ + (9Z)-tetradecenoyl-CoA + 2 Fe(II)-[cytochrome b5] <=> 2 H2O + (9Z,12Z)-tetradecadienoyl-CoA + 2 Fe(III)-[cytochrome b5] (rxn51497)
- O2 + 2 H+ + gamma-Linolenoyl-CoA + 2 Fe(II)-[cytochrome b5] <=> 2 H2O + Stearidonoyl-CoA + 2 Fe(III)-[cytochrome b5] (rxn51498)
- O2 + 2 H+ + (9Z)-pentadecenoyl-CoA + 2 Fe(II)-[cytochrome b5] <=> 2 H2O + (9Z,12Z)-pentadecadienoyl-CoA + 2 Fe(III)-[cytochrome b5] (rxn51500)
- O2 + 2 H+ + (9Z)-heptadecenoyl-CoA + 2 Fe(II)-[cytochrome b5] <=> 2 H2O + (9Z,12Z)-heptadecadienoyl-CoA + 2 Fe(III)-[cytochrome b5] (rxn51501)
- O2 + 2 H+ + N-octanoylsphinganine + 2 Fe(II)-[cytochrome b5] <=> H2O + N-octanoyl-4-hydroxysphinganine + 2 Fe(III)-[cytochrome b5] (rxn51657)
- O2 + 2 H+ + 16:1-delta9-CoA + 2 Fe(II)-[cytochrome b5] <=> 2 H2O + 16:2-delta9,12-CoA + 2 Fe(III)-[cytochrome b5] (rxn52022)
- O2 + 2 H+ + Icosanoyl-CoA + 2 Fe(II)-[cytochrome b5] <=> 2 H2O + delta5-eicosenoyl-CoA + 2 Fe(III)-[cytochrome b5] (rxn52091)
- O2 + 2 H+ + (11E)-octadecenoyl-CoA + 2 Fe(II)-[cytochrome b5] <=> 2 H2O + (11E,13Z)-octadecadienoyl-CoA + 2 Fe(III)-[cytochrome b5] (rxn52206)
- O2 + 2 H+ + (11E)-octadecenoyl-CoA + 2 Fe(II)-[cytochrome b5] <=> 2 H2O + (5Z,11E)-octadecadienoyl-CoA + 2 Fe(III)-[cytochrome b5] (rxn52207)
- O2 + 2 H+ + (11E)-octadecenoyl-CoA + 2 Fe(II)-[cytochrome b5] <=> 2 H2O + (6Z,11E)-octadecadienoyl-CoA + 2 Fe(III)-[cytochrome b5] (rxn52208)
- O2 + 2 H+ + 16:2-delta9,12-CoA + 2 Fe(II)-[cytochrome b5] <=> 2 H2O + 16:3-delta9,12,15-CoA + 2 Fe(III)-[cytochrome b5] (rxn52236)
- O2 + 2 H+ + Linoleoyl-groups + 2 Fe(II)-[cytochrome b5] <=> 2 H2O + pinolenoyl-lipid + 2 Fe(III)-[cytochrome b5] (rxn52237)
- O2 + 2 H+ + Palmitoleoyl-lipid + 2 Fe(II)-[cytochrome b5] <=> 2 H2O + CPD-17413 + 2 Fe(III)-[cytochrome b5] (rxn52238)
- O2 + 2 H+ + Palmitoyl-CoA + 2 Fe(II)-[cytochrome b5] <=> 2 H2O + (14E)-hexadec-14-enoyl-CoA + 2 Fe(III)-[cytochrome b5] (rxn52239)
- O2 + 2 H+ + Palmitoyl-CoA + 2 Fe(II)-[cytochrome b5] <=> 2 H2O + (14Z)-hexadec-14-enoyl-CoA + 2 Fe(III)-[cytochrome b5] (rxn52240)
- O2 + 2 H+ + CPD-17354 + 2 Fe(II)-[cytochrome b5] <=> 2 H2O + CPD-17355 + 2 Fe(III)-[cytochrome b5] (rxn52241)
- O2 + 2 H+ + CPD-17363 + 2 Fe(II)-[cytochrome b5] <=> 2 H2O + CPD-17366 + 2 Fe(III)-[cytochrome b5] (rxn52242)
- O2 + 2 H+ + CPD-17283 + 2 Fe(II)-[cytochrome b5] <=> 2 H2O + CPD-17284 + 2 Fe(III)-[cytochrome b5] (rxn52243)
- O2 + 2 H+ + CPD-17281 + 2 Fe(II)-[cytochrome b5] <=> 2 H2O + CPD-17282 + 2 Fe(III)-[cytochrome b5] (rxn52244)
- O2 + 2 H+ + Ceramide II + 2 Fe(II)-[cytochrome b5] <=> 2 H2O + 4-Hydroxysphing-8E-enine-ceramides + 2 Fe(III)-[cytochrome b5] (rxn52245)
- O2 + 2 H+ + Ceramide II + 2 Fe(II)-[cytochrome b5] <=> 2 H2O + (4R,8Z)-4-hydroxysphing-8-enine ceramide + 2 Fe(III)-[cytochrome b5] (rxn52246)
- O2 + 2 H+ + an N-acylsphing-4-enine + 2 Fe(II)-[cytochrome b5] <=> 2 H2O + Sphinga-4E-8E-dienine-Ceramides + 2 Fe(III)-[cytochrome b5] (rxn52247)
- O2 + 2 H+ + Linoleoyl-groups + 2 Fe(II)-[cytochrome b5] <=> 2 H2O + Gamma-linolenoyl-groups + 2 Fe(III)-[cytochrome b5] (rxn52248)
- O2 + 2 H+ + Alpha-linolenoyl-groups + 2 Fe(II)-[cytochrome b5] <=> 2 H2O + CPD-17278 + 2 Fe(III)-[cytochrome b5] (rxn52249)
- O2 + 2 H+ + Oleoyl-groups + 2 Fe(II)-[cytochrome b5] <=> 2 H2O + Linoleoyl-groups + 2 Fe(III)-[cytochrome b5] (rxn52258)
- O2 + 2 H+ + 1-ACYL-2-OLEOYL-SN-GLYCERO-3-PHOSPHOCHOL + 2 Fe(II)-[cytochrome b5] <=> H2O + 1-ACYL-2-S-12-HYDROXYOLEOYL-SN-GLYCE + 2 Fe(III)-[cytochrome b5] (rxn52265)
- O2 + 2 H+ + an N-acylsphinganine + 2 Fe(II)-[cytochrome b5] <=> H2O + Ceramide II + 2 Fe(III)-[cytochrome b5] (rxn52266)
- O2 + 2 H+ + Linoleoyl-groups + 2 Fe(II)-[cytochrome b5] <=> 2 H2O + a [glycerolipid]-(9Z,11E,13E)-octadecatrienoate + 2 Fe(III)-[cytochrome b5] (rxn52267)
- O2 + 2 H+ + Alpha-linolenoyl-groups + 2 Fe(II)-[cytochrome b5] <=> 2 H2O + CPD-17410 + 2 Fe(III)-[cytochrome b5] (rxn52268)
- O2 + 2 H+ + an 11,12-saturated fatty acyl-CoA + 2 Fe(II)-[cytochrome b5] <=> 2 H2O + Delta-11-acyl-CoAs + 2 Fe(III)-[cytochrome b5] (rxn52274)
- O2 + 2 H+ + Linoleoyl-groups + 2 Fe(II)-[cytochrome b5] <=> 2 H2O + Alpha-linolenoyl-groups + 2 Fe(III)-[cytochrome b5] (rxn52276)
- O2 + 2 H+ + (8Z,11Z,14Z,17Z)-Icosatetraenoyl-CoA + 2 Fe(II)-[cytochrome b5] <=> 2 H2O + (5Z,8Z,11Z,14Z,17Z)-Icosapentaenoyl-CoA + 2 Fe(III)-[cytochrome b5] (rxn52280)
- O2 + 2 H+ + 8,11,14-Icosatrienoyl-CoA + 2 Fe(II)-[cytochrome b5] <=> 2 H2O + Arachidonyl-CoA + 2 Fe(III)-[cytochrome b5] (rxn52281)
- O2 + 2 H+ + 4-methylzymosterol + 2 Fe(II)-[cytochrome b5] <=> H2O + 4alpha-hydroxymethyl-5alpha-cholesta-8,24-dien-3beta-ol + 2 Fe(III)-[cytochrome b5] (rxn52291)
- O2 + 2 H+ + 4alpha-hydroxymethyl-5alpha-cholesta-8,24-dien-3beta-ol + 2 Fe(II)-[cytochrome b5] <=> 2 H2O + 4alpha-formyl-5alpha-cholesta-8,24-dien-3beta-ol + 2 Fe(III)-[cytochrome b5] (rxn52292)
- O2 + H+ + 4alpha-formyl-5alpha-cholesta-8,24-dien-3beta-ol + 2 Fe(II)-[cytochrome b5] <=> H2O + 4alpha-carboxy-5alpha-cholesta-8,24-dien-3beta-ol + 2 Fe(III)-[cytochrome b5] (rxn52293)
- O2 + 2 H+ + an N-(1,2-saturated acyl)sphinganine + 2 Fe(II)-[cytochrome b5] <=> H2O + an N-[(2'R)-hydroxyacyl]sphinganine + 2 Fe(III)-[cytochrome b5] (rxn52298)
- O2 + 2 H+ + an N-(1,2 saturated acyl)-(4R)-hydroxysphinganine + 2 Fe(II)-[cytochrome b5] <=> H2O + an N-(2R-hydroxyacyl)-4R-hydroxysphinganine + 2 Fe(III)-[cytochrome b5] (rxn52299)
- O2 + 2 H+ + (11Z,14Z)-Icosadienoyl-CoA + 2 Fe(II)-[cytochrome b5] <=> 2 H2O + (5Z,11Z,14Z)-icosa-5,11,14-trienoyl-CoA + 2 Fe(III)-[cytochrome b5] (rxn52300)
- O2 + 2 H+ + (11Z,14Z,17Z)-Icosatrienoyl-CoA + 2 Fe(II)-[cytochrome b5] <=> 2 H2O + (5Z,11Z,14Z,17Z)-icosa-5,11,14,17-tetraenoyl-CoA + 2 Fe(III)-[cytochrome b5] (rxn52301)
- O2 + 2 H+ + Linoleoyl-groups + 2 Fe(II)-[cytochrome b5] <=> 2 H2O + Punicoyl-Lipid + 2 Fe(III)-[cytochrome b5] (rxn52302)
- O2 + 2 H+ + Gamma-linolenoyl-groups + 2 Fe(II)-[cytochrome b5] <=> 2 H2O + CPD-17280 + 2 Fe(III)-[cytochrome b5] (rxn52303)
- O2 + 2 H+ + CPD-17278 + 2 Fe(II)-[cytochrome b5] <=> 2 H2O + CPD-17279 + 2 Fe(III)-[cytochrome b5] (rxn52304)
- O2 + 2 H+ + an N-acylsphinganine + 2 Fe(II)-[cytochrome b5] <=> 2 H2O + an N-acylsphing-4-enine + 2 Fe(III)-[cytochrome b5] (rxn52305)
- O2 + 2 H+ + Sphinga-4E-8E-dienine-Ceramides + 2 Fe(II)-[cytochrome b5] <=> 2 H2O + Sphing-4-8-10-trienine-ceramides + 2 Fe(III)-[cytochrome b5] (rxn52306)
- O2 + 2 H+ + Linoleoyl-groups + 2 Fe(II)-[cytochrome b5] <=> 2 H2O + Glycerolipid-crepenynate + 2 Fe(III)-[cytochrome b5] (rxn52307)
- O2 + 2 H+ + Lathosterol + 2 Fe(II)-[cytochrome b5] <=> 2 H2O + Provitamin D3 + 2 Fe(III)-[cytochrome b5] (rxn52308)
- O2 + 2 H+ + Episterol + 2 Fe(II)-[cytochrome b5] <=> 2 H2O + 5-Dehydroepisterol + 2 Fe(III)-[cytochrome b5] (rxn52309)
- O2 + 2 H+ + a [glycerolipid]-(11Z,14Z)-icosa-11,14-dienoate + 2 Fe(II)-[cytochrome b5] <=> 2 H2O + CPD-17283 + 2 Fe(III)-[cytochrome b5] (rxn52349)
- O2 + 2 H+ + (11Z,14Z,17Z)-icosatrienoyl-lipid + 2 Fe(II)-[cytochrome b5] <=> 2 H2O + CPD-17281 + 2 Fe(III)-[cytochrome b5] (rxn52350)
- O2 + 2 H+ + 4,4-Dimethyl-5alpha-cholesta-8-en-3beta-ol + 2 Fe(II)-[cytochrome b5] <=> H2O + 4alpha-hydroxymethyl-4beta-methyl-5alpha-cholesta-8-en-3beta-ol + 2 Fe(III)-[cytochrome b5] (rxn52353)
- O2 + 2 H+ + 4alpha-hydroxymethyl-4beta-methyl-5alpha-cholesta-8-en-3beta-ol + 2 Fe(II)-[cytochrome b5] <=> 2 H2O + 4alpha-formyl-4beta-methyl-5alpha-cholesta-8-en-3beta-ol + 2 Fe(III)-[cytochrome b5] (rxn52354)
- O2 + H+ + 4alpha-formyl-4beta-methyl-5alpha-cholesta-8-en-3beta-ol + 2 Fe(II)-[cytochrome b5] <=> H2O + 4alpha-carboxy-4beta-methyl-5alpha-cholesta-8-en-3beta-ol + 2 Fe(III)-[cytochrome b5] (rxn52355)
- O2 + 2 H+ + 4alpha-methyl-cholesta-8-enol + 2 Fe(II)-[cytochrome b5] <=> H2O + 4alpha-hydroxymethyl-5alpha-cholesta-8-en-3beta-ol + 2 Fe(III)-[cytochrome b5] (rxn52356)
- O2 + 2 H+ + 4alpha-hydroxymethyl-5alpha-cholesta-8-en-3beta-ol + 2 Fe(II)-[cytochrome b5] <=> 2 H2O + 4alpha-formyl-5alpha-cholesta-8-en-3beta-ol + 2 Fe(III)-[cytochrome b5] (rxn52357)
- O2 + H+ + 4alpha-formyl-5alpha-cholesta-8-en-3beta-ol + 2 Fe(II)-[cytochrome b5] <=> H2O + 4alpha-carboxy-5alpha-cholesta-8-en-3beta-ol + 2 Fe(III)-[cytochrome b5] (rxn52358)
- 3 O2 + 5 H+ + 4-methylzymosterol + 6 Fe(II)-[cytochrome b5] <=> 4 H2O + 4alpha-carboxy-5alpha-cholesta-8,24-dien-3beta-ol + 6 Fe(III)-[cytochrome b5] (rxn52395)
- O2 + 2 H+ + 14-Demethyllanosterol + 2 Fe(II)-[cytochrome b5] <=> H2O + 4alpha-hydroxymethyl-4beta-methyl-5alpha-cholesta-8,24-dien-3beta-ol + 2 Fe(III)-[cytochrome b5] (rxn52396)
- O2 + 2 H+ + 4alpha-hydroxymethyl-4beta-methyl-5alpha-cholesta-8,24-dien-3beta-ol + 2 Fe(II)-[cytochrome b5] <=> 2 H2O + 4alpha-formyl-4beta-methyl-5alpha-cholesta-8,24-dien-3beta-ol + 2 Fe(III)-[cytochrome b5] (rxn52397)
- O2 + H+ + 4alpha-formyl-4beta-methyl-5alpha-cholesta-8,24-dien-3beta-ol + 2 Fe(II)-[cytochrome b5] <=> H2O + 4alpha-Methylzymosterol-4-carboxylate + 2 Fe(III)-[cytochrome b5] (rxn52398)
- O2 + 2 H+ + Linoleoyl-CoA + 2 Fe(II)-[cytochrome b5] <=> 2 H2O + gamma-Linolenoyl-CoA + 2 Fe(III)-[cytochrome b5] (rxn52409)
- O2 + 2 H+ + alpha-Linolenoyl-CoA + 2 Fe(II)-[cytochrome b5] <=> 2 H2O + Stearidonoyl-CoA + 2 Fe(III)-[cytochrome b5] (rxn52410)
- O2 + 2 H+ + 5alpha-Cholesta-7,24-dien-3beta-ol + 2 Fe(II)-[cytochrome b5] <=> 2 H2O + 7-Dehydrodesmosterol + 2 Fe(III)-[cytochrome b5] (rxn52415)
- O2 + 2 H+ + Delta7-Steroids + 2 Fe(II)-[cytochrome b5] <=> 2 H2O + Delta5-Delta7-Steroids + 2 Fe(III)-[cytochrome b5] (rxn53682)
- 3 O2 + 5 H+ + 4,4-Dimethyl-5alpha-cholest-7-en-3beta-ol + 6 Fe(II)-[cytochrome b5] <=> 4 H2O + 3beta-Hydroxy-4beta-methyl-5alpha-cholest-7-ene-4alpha-carboxylate + 6 Fe(III)-[cytochrome b5] (rxn53847)
- O2 + 2 H+ + 4,4-Dimethyl-5alpha-cholest-7-en-3beta-ol + 2 Fe(II)-[cytochrome b5] <=> H2O + 4beta-Hydroxymethyl-4alpha-methyl-5alpha-cholest-7-en-3beta-ol + 2 Fe(III)-[cytochrome b5] (rxn53848)
- O2 + 2 H+ + 4beta-Hydroxymethyl-4alpha-methyl-5alpha-cholest-7-en-3beta-ol + 2 Fe(II)-[cytochrome b5] <=> 2 H2O + 3beta-Hydroxy-4beta-methyl-5alpha-cholest-7-ene-4alpha-carbaldehyde + 2 Fe(III)-[cytochrome b5] (rxn53849)
- O2 + H+ + 3beta-Hydroxy-4beta-methyl-5alpha-cholest-7-ene-4alpha-carbaldehyde + 2 Fe(II)-[cytochrome b5] <=> H2O + 3beta-Hydroxy-4beta-methyl-5alpha-cholest-7-ene-4alpha-carboxylate + 2 Fe(III)-[cytochrome b561] (rxn53850)
- 3 O2 + 5 H+ + 14-Demethyllanosterol + 6 Fe(II)-[cytochrome b5] <=> 4 H2O + 4alpha-Methylzymosterol-4-carboxylate + 6 Fe(III)-[cytochrome b5] (rxn53853)
- O2 + 2 H+ + an N-acyleicosasphinganine + 2 Fe(II)-[cytochrome b5] <=> H2O + N-acyl-4-hydroxyeicosasphinganine + 2 Fe(III)-[cytochrome b5] (rxn53904)
- O2 + 2 H+ + an N-acyleicosasphinganine + 2 Fe(II)-[cytochrome b5] <=> 2 H2O + an N-acyleicosasphing-4-enine + 2 Fe(III)-[cytochrome b5] (rxn53968)
- O2 + 2 H+ + a dihydroceramide + 2 Fe(II)-[cytochrome b5] <=> H2O + a phytoceramide + 2 Fe(III)-[cytochrome b5] (rxn53970)
- O2 + 2 H+ + CPD-17485 + 2 Fe(II)-[cytochrome b5] <=> 2 H2O + CPD-17486 + 2 Fe(III)-[cytochrome b5] (rxn54322)
- O2 + 2 H+ + CPD-17484 + 2 Fe(II)-[cytochrome b5] <=> 2 H2O + CPD-17483 + 2 Fe(III)-[cytochrome b5] (rxn54323)
- 3 O2 + 5 H+ + 24-Methylenecycloartanol + 6 Fe(II)-[cytochrome b5] <=> 4 H2O + 4alpha-carboxy-4beta,14alpha-dimethyl-9beta,19-cyclo-5alpha-ergost-24(241)-en-3beta-ol + 6 Fe(III)-[cytochrome b5] (rxn54558)
- O2 + 2 H+ + 24-Methylenecycloartanol + 2 Fe(II)-[cytochrome b5] <=> H2O + 4alpha-hydroxymethyl,4beta,14alpha-dimethyl-9beta,19-cyclo-5alpha-ergost-24(241)-en-3beta-ol + 2 Fe(III)-[cytochrome b5] (rxn54559)
- O2 + 2 H+ + 4alpha-hydroxymethyl,4beta,14alpha-dimethyl-9beta,19-cyclo-5alpha-ergost-24(241)-en-3beta-ol + 2 Fe(II)-[cytochrome b5] <=> 2 H2O + 4alpha-formyl,4beta,14alpha-dimethyl-9beta,19-cyclo-5alpha-ergost-24(241)-en-3beta-ol + 2 Fe(III)-[cytochrome b5] (rxn54563)
- O2 + H+ + 4alpha-formyl,4beta,14alpha-dimethyl-9beta,19-cyclo-5alpha-ergost-24(241)-en-3beta-ol + 2 Fe(II)-[cytochrome b5] <=> H2O + 4alpha-carboxy-4beta,14alpha-dimethyl-9beta,19-cyclo-5alpha-ergost-24(241)-en-3beta-ol + 2 Fe(III)-[cytochrome b5] (rxn54564)
- 3 O2 + 5 H+ + 24-Methylene lophenol + 6 Fe(II)-[cytochrome b5] <=> 4 H2O + 4alpha-carboxy-ergosta-7,24(241)-dien-3beta-ol + 6 Fe(III)-[cytochrome b5] (rxn54565)
- O2 + 2 H+ + 24-Methylene lophenol + 2 Fe(II)-[cytochrome b5] <=> H2O + 4alpha-hydroxymethyl-ergosta-7,24(241)-dien-3beta-ol + 2 Fe(III)-[cytochrome b5] (rxn54566)
- O2 + 2 H+ + 4alpha-hydroxymethyl-ergosta-7,24(241)-dien-3beta-ol + 2 Fe(II)-[cytochrome b5] <=> 2 H2O + 4alpha-formyl-ergosta-7,24(241)-dien-3beta-ol + 2 Fe(III)-[cytochrome b5] (rxn54567)
- O2 + H+ + 4alpha-formyl-ergosta-7,24(241)-dien-3beta-ol + 2 Fe(II)-[cytochrome b5] <=> H2O + 4alpha-carboxy-ergosta-7,24(241)-dien-3beta-ol + 2 Fe(III)-[cytochrome b5] (rxn54568)
- O2 + 2 H+ + Supraene + 2 Fe(II)-[cytochrome b5] <=> H2O + Squalene 2,3-oxide + 2 Fe(III)-[cytochrome b5] (rxn54574)
- 3 O2 + 5 H+ + 24-Ethylidene lophenol + 6 Fe(II)-[cytochrome b5] <=> 4 H2O + 4alpha-carboxy-stigmasta-7,24(241)-dien-3beta-ol + 6 Fe(III)-[cytochrome b5] (rxn54594)
- O2 + 2 H+ + 24-Ethylidene lophenol + 2 Fe(II)-[cytochrome b5] <=> H2O + 4alpha-hydroxymethyl-stigmasta-7,24(241)-dien-3beta-ol + 2 Fe(III)-[cytochrome b5] (rxn54595)
- O2 + 2 H+ + 4alpha-hydroxymethyl-stigmasta-7,24(241)-dien-3beta-ol + 2 Fe(II)-[cytochrome b5] <=> 2 H2O + 4alpha-formyl-stigmasta-7,24(241)-dien-3beta-ol + 2 Fe(III)-[cytochrome b5] (rxn54596)
- O2 + H+ + 4alpha-formyl-stigmasta-7,24(241)-dien-3beta-ol + 2 Fe(II)-[cytochrome b5] <=> H2O + 4alpha-carboxy-stigmasta-7,24(241)-dien-3beta-ol + 2 Fe(III)-[cytochrome b5] (rxn54597)
- 2 H+ + L-hydroxyarginine + 2 Fe(II)-[cytochrome b5] <=> H2O + L-Arginine + 2 Fe(III)-[cytochrome b5] (rxn55100)
- 2 H+ + N(omega)-hydroxy-N(delta)-methyl-L-arginine + 2 Fe(II)-[cytochrome b5] <=> H2O + N(delta)-methyl-L-arginine + 2 Fe(III)-[cytochrome b5] (rxn55112)
- O2 + 2 H+ + 1-O-octadecyl-2-(9Z-octadecenoyl)-sn-glycero-3-phosphoethanolamine + 2 Fe(II)-[cytochrome b5] <=> 2 H2O + 1-(1Z-octadecenyl)-2-(9Z-octadecenoyl)-sn-glycero-3-phosphoethanolamine + 2 Fe(III)-[cytochrome b5] (rxn55162)
- O2 + 2 H+ + a 1-O-hexadecyl-2-acyl-sn-glycero-3-phosphoethanolamine + 2 Fe(II)-[cytochrome b5] <=> 2 H2O + a 1-O-(1Z-hexadecenyl)-2-acyl-sn-glycero-3-phosphoethanolamine + 2 Fe(III)-[cytochrome b5] (rxn55163)
- O2 + 2 H+ + a 1-O-octadecyl-2-acyl-sn-glycero-3-phosphoethanolamine + 2 Fe(II)-[cytochrome b5] <=> 2 H2O + a 1-O-(1Z-octadecenyl)-2-acyl-sn-glycero-3-phosphoethanolamine + 2 Fe(III)-[cytochrome b5] (rxn55164)
- O2 + 2 H+ + a 1-O-(9Z-octadecenyl)-2-acyl-sn-glycero-3-phosphoethanolamine + 2 Fe(II)-[cytochrome b5] <=> 2 H2O + a 1-O-(1Z,9Z-octadecadienyl)-2-acyl-sn-glycero-3-phosphoethanolamine + 2 Fe(III)-[cytochrome b5] (rxn55165)
- O2 + 2 H+ + 1-O-(13-methyltetradecyl)-2-(13-methyltetradecanoyl)-sn-glycero-3-phosphoethanolamine + 2 Fe(II)-[cytochrome b5] <=> 2 H2O + 1-O-(1Z-13-methyltetradecenyl)-2-(13-methyltetradecanoyl)-sn-glycero-3-phosphoethanolamine + 2 Fe(III)-[cytochrome b5] (rxn55166)
- O2 + 2 H+ + Lophenol + 2 Fe(II)-[cytochrome b5] <=> H2O + 4alpha-hydroxymethyl-5alpha-cholest-7-en-3beta-ol + 2 Fe(III)-[cytochrome b5] (rxn55322)
- O2 + 2 H+ + 4alpha-hydroxymethyl-5alpha-cholest-7-en-3beta-ol + 2 Fe(II)-[cytochrome b5] <=> 2 H2O + 4alpha-formyl-5alpha-cholest-7-en-3beta-ol + 2 Fe(III)-[cytochrome b5] (rxn55323)
- O2 + H+ + 4alpha-formyl-5alpha-cholest-7-en-3beta-ol + 2 Fe(II)-[cytochrome b5] <=> H2O + 4alpha-carboxy-5alpha-cholest-7-en-3beta-ol + 2 Fe(III)-[cytochrome b5] (rxn55324)
- 3 O2 + 5 H+ + Lophenol + 6 Fe(II)-[cytochrome b5] <=> 4 H2O + 4alpha-carboxy-5alpha-cholest-7-en-3beta-ol + 6 Fe(III)-[cytochrome b5] (rxn55325)
- 3 O2 + 5 H+ + 4,4-Dimethyl-5alpha-cholesta-8-en-3beta-ol + 6 Fe(II)-[cytochrome b5] <=> 4 H2O + 4alpha-carboxy-4beta-methyl-5alpha-cholesta-8-en-3beta-ol + 6 Fe(III)-[cytochrome b5] (rxn55327)
- 3 O2 + 5 H+ + 4alpha-methyl-cholesta-8-enol + 6 Fe(II)-[cytochrome b5] <=> 4 H2O + 4alpha-carboxy-5alpha-cholesta-8-en-3beta-ol + 6 Fe(III)-[cytochrome b5] (rxn55328)
- O2 + 2 H+ + 1alpha,25-dihydroxy-2beta-(3-hydroxypropoxy)-cholecalciferol + 2 Fe(II)-[cytochrome b5] <=> H2O + 1alpha,25-dihydroxy-2beta-(1,3-dihydroxypropoxy)-cholecalciferol + 2 Fe(III)-[cytochrome b5] (rxn55338)
- O2 + 2 H+ + (7Z,10Z,13Z,16Z)-Docosatetraenoyl-CoA + 2 Fe(II)-[cytochrome b5] <=> 2 H2O + (4Z,7Z,10Z,13Z,16Z)-Docosapentaenoyl-CoA + 2 Fe(III)-[cytochrome b5] (rxn55507)
- O2 + 2 H+ + (7Z,10Z,13Z,16Z,19Z)-Docosapentaenoyl-CoA + 2 Fe(II)-[cytochrome b5] <=> 2 H2O + (4Z,7Z,10Z,13Z,16Z,19Z)-Docosahexaenoyl-CoA + 2 Fe(III)-[cytochrome b5] (rxn55508)
- O2 + 2 H+ + an N-acylsphing-4-enine + 2 Fe(II)-[cytochrome b5] <=> 2 H2O + an N-acyl-sphinga-4E,14Z-dienine + 2 Fe(III)-[cytochrome b5] (rxn55564)
- O2 + 2 H+ + N-(hexanoyl)sphing-4-enine + 2 Fe(II)-[cytochrome b5] <=> 2 H2O + N-hexanoyl-sphinga-4E,14Z-dienine + 2 Fe(III)-[cytochrome b5] (rxn55567)
- O2 + 2 H+ + an N-(1,2 saturated very-long-chain fatty acyl)-(R)-4-hydroxysphingoid base + 2 Fe(II)-[cytochrome b5] <=> H2O + an N-(2R-hydroxy-very-long-chain fatty acyl)-(R)-4-hydroxysphingoid base + 2 Fe(III)-[cytochrome b5] (rxn55708)
- O2 + 2 H+ + Linoleoyl-CoA + 2 Fe(II)-[cytochrome b5] <=> 2 H2O + alpha-Linolenoyl-CoA + 2 Fe(III)-[cytochrome b5] (rxn56005)
- O2 + 2 H+ + 1-ACYL-2-OLEOYL-SN-GLYCERO-3-PHOSPHOCHOL + 2 Fe(II)-[cytochrome b5] <=> 2 H2O + 1-Acyl-2-linoleoyl-sn-glycero-3-phosphocholine + 2 Fe(III)-[cytochrome b5] (rxn56090)
- O2 + 2 H+ + 1-Acyl-2-linoleoyl-sn-glycero-3-phosphocholine + 2 Fe(II)-[cytochrome b5] <=> 2 H2O + 1-acyl-2-(9Z,12Z,15Z-octadecatrienoyl)-sn-glycero-3-phosphocholine + 2 Fe(III)-[cytochrome b5] (rxn56099)
- O2 + 2 H+ + 1-(9Z,12Z-octadecadienoyl)-2-acyl-sn-glycero-3-phosphocholine + 2 Fe(II)-[cytochrome b5] <=> 2 H2O + 1-(9Z,12Z,15Z-octadecatrienoyl)-2-acyl-sn-glycero-3-phosphocholine + 2 Fe(III)-[cytochrome b5] (rxn56100)
- O2 + 2 H+ + CPD-17404 + 2 Fe(II)-[cytochrome b5] <=> 2 H2O + a (8Z,11Z)-eicosadienoyl-containing glycerolipid + 2 Fe(III)-[cytochrome b5] (rxn56369)